MNXR115654: xylose ABC transporter

Reaction: H(+) (MNXM1) [side 1] + ADP (MNXM40333) [side 1] + aldehydo-D-xylose (MNXM734573) [side 1] + phosphate (MNXM9) [side 1] = ATP (MNXM3) [side 1] + aldehydo-D-xylose (MNXM734573) [side 2] + H2O (WATER) [side 1]
Mass and charge balanced. Transport between compartments.
EC numbers: 7.5.2.10 (ABC-type D-xylose transporter); 7.5.2.13 (ABC-type D-xylose/L-arabinose transporter); 7.5.2.k

The same reaction in each source database:
- MetaCyc ABC-33-RXN (xylose ABC transporter): ATP [inside] + H2O [inside] + D-xylose [outside] => ADP [inside] + phosphate [inside] + H+ [inside] + D-xylose [inside]
- ModelSEED rxn43782: H2O [inside] + ATP [inside] + D-Xylose [outside] = ADP [inside] + Phosphate [inside] + H+ [inside] + D-Xylose [inside]
- VMH XYLabc: Water [cytosol] + ATP [cytosol] + aldehydo-D-xylose [extracellular] => h [cytosol] + ADP [cytosol] + hydrogenphosphate [cytosol] + aldehydo-D-xylose [cytosol]
- VMH XYLabcpp: Water [cytosol] + ATP [cytosol] + aldehydo-D-xylose [periplasm] => h [cytosol] + ADP [cytosol] + hydrogenphosphate [cytosol] + aldehydo-D-xylose [cytosol]
